Organism: Homo sapiens
Category: Metabolite Pathway / Drug Action

Summary:
Candicidin is a polyene antifungal antibiotic produced by a strain of Streptomyces griseus. It is especially effective against Candida albicans (more effective than amphotericin B), and is administered intravaginally in the treatment of vulvovaginal candidiasis. Ergosterol, the principal sterol in the fungal cytoplasmic membrane, is the target site of action of Candicidin. Candicidin binds irreversibly to ergosterol, resulting in disruption of membrane integrity and ultimately cell death.

Compounds and other labels in the diagram:
Candicidin; Ergosterol

References:
PMID 773298, PMID 3512734, PMID 7003674, PMID 29126136

Pathway: Candicidin Action Pathway (SMP0125834, PW127403)